Biotransformation rule bt0128: 1-Sulfo-2-unsubstituted aromatic -> vic-Dihydroxyaromatic + Sulfonite (EAWAG-BBD)

1-unsubstituted-2-Sulfoaromatic -> vic-Dihydroxyaromatic + Sulfonite
Aerobic Likelihood: Neutral
EAWAG-BBD Reaction(s):
- 6-Amino-2-naphthalenesulfonic acid (Nc1ccc2cc(ccc2c1)S([O-])(=O)=O) + NADH + H+ + O2 => 6-Amino-1,2-dihydroxynaphthalene (Nc1ccc2c(O)c(O)ccc2c1) + NAD+ + H+ + HSO3-; catalysed by naphthalene 1,2-dioxygenase (EC 1.14.12.12); via [6-Amino-1-hydro-cis-1,2-dihydroxy naphthyl-2-sulfonic acid]; reference: Carredano E, Karlsson A, Kauppi B, Choudhury D, Parales RE, Parales JV, Lee K, Gibson DT, Eklund H, Ramaswamy S. J Mol Biol (2000) 296(2): 701-12.
- Naphthalene-1,6-disulfonate ([O-]S(=O)(=O)c1ccc2c(cccc2c1)S([O-])(=O)=O) + 2H+ + 2e- + O2 => 1,2-Dihydroxynaphthalene-6-sulfonate (Oc1ccc2cc(ccc2c1O)S([O-])(=O)=O) + HSO3-; catalysed by naphthalene disulfonate 1,2-dioxygenase (EC 1.14.99.-); via [cis-1,2-Dihydroxynaphthalene-1,6-disulfonate]; reference: Wittich RM, Rast HG, Knackmuss HJ. Appl Environ Microbiol (1988) 54(7): 1842-7.
- Naphthalene-1-sulfonate ([O-]S(=O)(=O)c1cccc2ccccc12) + 2H+ + 2e- + O2 => 1,2-Dihydroxynaphthalene (Oc1ccc2ccccc2c1O) + HSO3-; catalysed by naphthalene disulfonate 1,2-dioxygenase (EC 1.14.99.-); via [cis-1,2-Dihydroxynaphthalene-1-sulfonate]; reference: Brilon C, Beckmann W, Knackmuss HJ. Appl Environ Microbiol (1981) 42(1): 44-55.
- Naphthalene-2,6-disulfonate ([O-]S(=O)(=O)c1ccc2cc(ccc2c1)S([O-])(=O)=O) + 2H+ + 2e- + O2 => 1,2-Dihydroxynaphthalene-6-sulfonate (Oc1ccc2cc(ccc2c1O)S([O-])(=O)=O) + HSO3-; catalysed by naphthalene disulfonate 1,2-dioxygenase (EC 1.14.99.-); via [cis-1,2-Dihydroxynaphthalene-2,6-disulfonate]; reference: Wittich RM, Rast HG, Knackmuss HJ. Appl Environ Microbiol (1988) 54(7): 1842-7.
- Naphthalene-2-sulfonate ([O-]S(=O)(=O)c1ccc2ccccc2c1) + 2H+ + 2e- + O2 => 1,2-Dihydroxynaphthalene (Oc1ccc2ccccc2c1O) + HSO3-; catalysed by naphthalene disulfonate 1,2-dioxygenase (EC 1.14.99.-); via [cis-1,2-Dihydroxynaphthalene-2-sulfonate]; reference: Brilon C, Beckmann W, Knackmuss HJ. Appl Environ Microbiol (1981) 42(1): 44-55.
- 4-Sulfobenzoate ([O-]C(=O)c1ccc(cc1)S([O-])(=O)=O) + NADH + O2 => 3,4-Dihydroxybenzoate (Oc1ccc(cc1O)C([O-])=O) + NAD+ + SO32-; catalysed by 4-sulfobenzoate 3,4-dioxygenase (EC 1.14.12.8); reference: Locher HH, Leisinger T, Cook AM. Biochem J (1991) 274 ( Pt 3): 833-42.
- 4-Sulfophenol (Oc1ccc(cc1)S([O-])(=O)=O) + NADH + H+ + O2 => 1,2,4-Benzenetriol (Oc1ccc(O)c(O)c1) + HSO3-; catalysed by 4-hydroxybenzenesulfonate 1,2-dioxygenase (EC 1.14.12.-); via [4-Hydroxybenzenesulfonate-1,2-cis-diol]; reference: Balba MT, Khan MR, Evans WC. Biochem Soc Trans (1979) 7(2): 405-7.
- Toluene-4-sulfonate (Cc1ccc(cc1)S([O-])(=O)=O) + NADH + O2 + H+ => 4-Methylcatechol (Cc1ccc(O)c(O)c1) + NAD+ + HSO3-; catalysed by 2-aminobenzenesulfonate dioxygenase (EC 1.14.12.-); via [Toluene-4-sulfonate-3,4-cis-diol]; reference: Junker F, Leisinger T, Cook AM. Microbiology (1994) 140 ( Pt 7): 1713-22.
- Toluene-4-sulfonate (Cc1ccc(cc1)S([O-])(=O)=O) + NADH + O2 + H+ => 4-Methylcatechol (Cc1ccc(O)c(O)c1) + NAD+ + HSO3-; catalysed by benzenesulfonate dioxygenase (EC 1.14.12.-); via [Toluene-4-sulfonate-3,4-cis-diol]; reference: Junker F, Leisinger T, Cook AM. Microbiology (1994) 140 ( Pt 7): 1713-22.
Comments:
Also handles fused rings; all fused aromatic ring products with hydroxyl at 2,3 position are excluded.
Similarities:
bt0005: vic-unsubstituted Aromatic --> vic-Dihydroxyaromatic
bt0255: vic-Dihydrodihydroxyaromatic --> vic-Dihydroxyaromatic
Enzymes whose known reactions match this rule in silico (enviLink): 4-hydroxybenzenesulfonate 1,2-dioxygenase (EC 1.14.12.-); naphthalene 1,2-dioxygenase (EC 1.14.12.12); 2-aminobenzenesulfonate 2,3-dioxygenase (EC 1.14.12.14); 4-sulfobenzoate 3,4-dioxygenase (EC 1.14.12.8);  (EC 1.14.99.-).